Cobalt-precorrin 2 (cpd08368) in ModelSEED biochemistry

formula C42H36CoN4O16, charge -8, mass 915.0; SMILES C[C@@]1(CC(=O)[O-])c2cc3nc(cc4[n-]c(cc5[n-]c(cc(n2)[C@H]1CCC(=O)[O-])c(CC(=O)[O-])c5CCC(=O)[O-])c(CCC(=O)[O-])c4CC(=O)[O-])[C@@](C)(CC(=O)[O-])[C@@H]3CCC(=O)[O-].[Co+2]; InChIKey XZMXJYDTAININL-QIISWYHFSA-D

Synonyms: Co-sirohydrochlorin; Cobalt-factor II; Cobalt-sirohydrochlorin; cobalt-factor II; cobalt-sirohydrochlorin; cobalt-sirohydrochlorin hexaanion; {3,3',3'',3'''-[(7S,8S,12S,13S)-3,8,13,17-tetrakis(carboxymethyl)-8,13-dimethyl-7,8,12,13-tetrahydroporphyrin-2,7,12,18-tetrayl-kappa(4)N(21),N(22),N(23),N(24)]tetrapropanoato(10-)}cobalt(6-)

KEGG C11538; MetaCyc COBALT-SIROHYDROCHLORIN; ChEBI 60049; BiGG copre2

Formed in:
- Co2+ + Sirohydrochlorin <=> 2 H+ + Cobalt-precorrin 2 (rxn04045, EC 4.99.1.3)
- Co2+ + Precorrin 2 <=> 5 H+ + Cobalt-precorrin 2 (rxn10600, EC 4.99.1.3)
Consumed in:
- S-Adenosyl-L-methionine + H+ + Cobalt-precorrin 2 <=> S-Adenosyl-homocysteine + Cobalt-precorrin 3 (rxn04046, EC 2.1.1.151)
- S-Adenosyl-L-methionine + Cobalt-precorrin 2 <=> S-Adenosyl-homocysteine + H+ + Cobalt-factor III (rxn14270, EC 2.1.1.151)